Curated chemical-gene interactions, Comparative Toxicogenomics Database
Organism: Homo sapiens

The compound results in increased expression of protein:
- ABCG2 (PMID 17077187)
- BAD (PMID 21523861)

Interactions in context:
- ODC1 protein inhibits the reaction [the compound results in increased expression of BAD protein] (PMID 21523861)
- the compound inhibits the reaction [ESR1 protein binds to BCL2 enhancer] (PMID 16051634)
- the compound inhibits the reaction [Estradiol results in increased expression of BCL2 mRNA] (PMID 16051634)
- ODC1 protein inhibits the reaction [the compound results in increased activity of CASP9 protein] (PMID 21523861)
- the compound inhibits the reaction [ESR1 protein binds to MYC enhancer] (PMID 16051634)
- the compound inhibits the reaction [ESR1 protein binds to TERT enhancer] (PMID 16051634)
- the compound inhibits the reaction [Estradiol results in increased expression of HRAS mRNA] (PMID 16051634)
- ODC1 protein inhibits the reaction [the compound results in increased abundance of Reactive Oxygen Species] (PMID 21523861)
- ODC1 protein results in decreased susceptibility to the compound (PMID 21523861)
- the compound inhibits the reaction [Estradiol results in increased expression of TERT mRNA] (PMID 16051634)

Compound: dibenzoylmethane (MeSH C061481)
